NCOA7-THRB complex
Homo sapiens, CORUM

Formation of the NCOA7-THRB complex is enhanced by the thyroid hormone receptor ligand T3.

Synonyms: ERAP140-THRB complex
Functions: nucleus; positive regulation of DNA-templated transcription; cellular response to thyroid hormone stimulus
Drugs: Using luciferase reporter gene experiments in HepG2 cells, it was shown that liothyronine (T3) increases the activity of the NCOA7-THRB complex (PMID: 11971969).
Cell line: in vitro
Purification: two hybrid; luminiscence technology
Reference: PMID 11971969

Subunits (2):
- NCOA7 (nuclear receptor coactivator 7): Nuclear receptor coactivator 7
- THRB (thyroid hormone receptor beta): Thyroid hormone receptor beta
